Pathway figure: Responses to larval herbivory in the phenylpropanoid pathway of Ulmus minor are boosted by prior insect egg deposition
Paper: Responses to larval herbivory in the phenylpropanoid pathway of Ulmus minor are boosted by prior insect egg deposition. Johanna Schott, et al. Planta. 2022;255(1):16. PMC8654711, F4

Caption: Impact of elm leaf beetle egg deposition and larval feeding on putatively identified Ulmus minor phenylpropanoid metabolites. UHPLC/ESI–QTOFMS-analysis of semipolar compounds present in a methanolic elm leaf extract. a Heatmap shows log2 fold change of metabolite levels in a treated leaf relative to an untreated control leaf. Relative peak areas were standardised to leaf fresh weight. Log2 fold change relative to control was calculated by log2 of the ratio of the mean peak area per metabolite in a treated leaf relative to the mean of the peak area of the respective metabolite in the control. Colouring and numbers next to substance names code for pathway affiliation (see b). Treated leaves are labelled as follows: E = locally egg-treated leaves; F = locally feeding-damaged leaves, 24 h feeding period; EF = locally egg-treated, feeding-damaged leaves, 24 h feeding period; C = untreated control leaves. Statistics: ANOVA, in case of significance (P < 0.05) followed by Tukey test as post-hoc test with single-step adjusted P values. Different letters indicate significant differences between treatments (P < 0.05); n = 9–10. Compounds referred to twice are isomeric structures with the same molecular weight but differing retention times. b Simplified visualisation of the phenylpropanoid pathway. Colours and indexed numbers represent the compound affiliation of respective compounds in the heatmap shown in a. Enzymes catalysing selected biosynthetic steps are indicated; PAL phenylalanine ammonia lyase, 4CL 4-coumarate ligase, HCT shikimate O-hydroxycinnamoyl-transferase, CAD cinnamyl alcohol dehydrogenase, COMT caffeic acid 3-O-methyltransferase, F3H flavanone 3-hydroxylase, F3′H flavonoid 3′-monooxygenase, FLS flavonol synthase, ANS leucoanthocyanidin dioxygenase
